chlorinated phenols degradation (MetaCyc pathway; reactions matched in BKMS-react)

1. m-chlorophenol + NADPH + O2 = 4-chloro-benzene-1,2-diol + NADP+ + H2O
   enzyme: 2,4-dichlorophenol 6-monooxygenase (EC 1.14.13.20); phenol 2-monooxygenase (NADPH) (EC 1.14.13.7)
   note: natural substrates
   ids: MetaCyc RXN-10129; BRENDA BS380049
2. o-chlorophenol + NADPH + O2 = 3-chloro-benzene-1,2-diol + NADP+ + H2O
   enzyme: 2,4-dichlorophenol 6-monooxygenase (EC 1.14.13.20); phenol 2-monooxygenase (NADPH) (EC 1.14.13.7)
   note: natural substrates
   ids: MetaCyc RXN-10127; BRENDA BS380145
3. 4-chlorophenol + NADPH + O2 = 5-chlorocatechol + NADP+ + H2O
   enzyme: 2,4-dichlorophenol 6-monooxygenase (EC 1.14.13.20); phenol 2-monooxygenase (NADPH) (EC 1.14.13.7)
   note: natural substrates
   ids: KEGG R05441; MetaCyc RXN-10125; BRENDA BS386143
4. 3-chlorophenol + dioxygen + NADPH + H+ = 3-chlorocatechol + H2O + NADP+
   enzyme: phenol 2-monooxygenase (NADPH) (EC 1.14.13.7)
   note: natural substrates
   ids: MetaCyc RXN-10128
Gene names in square brackets are Swiss-Prot proteins with that EC number.